ALDH1B1 (aldehyde dehydrogenase 1 family, member B1)
Signalling relations curated in SPIKE. Organism: Homo sapiens.

Interacts with: ATP6V0D1 (IP) [PMID 16713569]